# TenA regulon

Organism: Bacillus subtilis 168
Source: DBTBS 4.1
Positions: relative to the transcription start

a member of the deg (regulatory genes for degradative enzymes) family. DegS is required to observe its stimulatory effect. It may act indirectly to enhance the production of extracellular enzymes

Activated targets (6):
- aprE, serine alkaline protease (Ca(2+)-dependent subtilisin E): SigA promoter, Pang AS, et al. (1991): DB
- nprE, extracellular neutral metalloprotease: Pang AS, et al. (1991): DB
- phoA, alkaline phosphatase A: SigA promoter, Pang AS, et al. (1991): DB
Operon sacB-yveBA
  - sacB, levansucrase; levanase (moonlighting): SigA promoter, Pang AS, et al. (1991): DB
  - yveB
  - yveA

Regulator gene: thiaminase II
Factor type: Unique (H.INFLUENZAE HI0358)
